SHROOM1 (shroom family member 1)
Signalling relations curated in SPIKE. Organism: Homo sapiens.

- Interacts with: SFN [PMID 15778465]